Genome-wide association study for mammary structure in Canadian Angus cows
Genome-wide association study for mammary structure in Canadian Angus cows. Kajal Devani, et al. PLoS One. 2020;15(8):e0237818. PMC7451565, F5

. Genes identified in proximity to SNP windows that explained > 0.5% variance for udder score in Canadian Angus cows, and their involvement in the Cell-to-Cell Signaling and Interaction KEGG Pathway.

Possible Homo sapiens genes, matched automatically to the figure's text: PCSK5, DLX5, SLC11A1, CNTN1, PENK, VIL1, PTPRE, PNKD, PPARG, ARPC2, GPBAR1, PTPRR, GPR139, ART1
